MNXR137681: nitrate reductase (methylmenaquinone-7)

Reaction: nitrite (MNXM107) [side 1] + methylmenaquinone 7 (MNXM1755) [side 2] + H2O (WATER) [side 1] = methymenaquinol 7 (MNXM1843) [side 2] + nitrate (MNXM732398) [side 1]
Not balanced or not checked. Transport between compartments.
Compounds:
- nitrite (MNXM107; chebi:16301), NO2, charge -1, SMILES O=N[O-]
- methylmenaquinone 7 (MNXM1755; seedM:cpd17027)
- H2O (WATER; mnx:WATER), H2O, charge 0, SMILES [H]O[H]
- methymenaquinol 7 (MNXM1843; seedM:cpd17026)
- nitrate (MNXM732398; chebi:17632), NO3, charge -1, SMILES O=[N+]([O-])[O-]
EC numbers: 1.7.99.4 (Transferred entry: 1.7.1.1, 1.7.1.2, 1.7.1.3, 1.7.5.1, 1.7.7.2 and 1.9.6.1)

The same reaction in each source database:
- ModelSEED rxn13733 (nitrate reductase (methylmenaquinone-7); NTR5): H+ [inside] + Nitrate [inside] + methymenaquinol 7 [outside] = H2O [inside] + Nitrite [inside] + methylmenaquinone 7 [outside]
